A compound

[Properties]
- Formula: C20H26N10O12P2S2
- Exact mass: 724.0648
- Mol weight: 724.56

[Reactions]
- ATP + Molybdopterin <=> Diphosphate + this compound (R09726, EC 2.7.7.75)
- this compound + Molybdate <=> Molybdoenzyme molybdenum cofactor + AMP + H2O (R09735, EC 2.10.1.1)

[Pathways]
- Folate biosynthesis (map00790)
- Metabolic pathways (map01100)
- Biosynthesis of cofactors (map01240)

[Modules]
- Molybdenum cofactor biosynthesis, GTP => molybdenum cofactor (M00880)

The compound described above: Adenylated molybdopterin
KEGG compound C19848
Also called: Adenylyl-molybdopterin

[Cross-references]
- PubChem: 135626315
